Organism: Homo sapiens
Source: CORUM
Cell line: in vitro
Purification: molecular sieving
Reference: PMID 17283070

Subunits (3):
- SMAD2 (SMAD family member 2): Mothers against decapentaplegic homolog 2; 2 copies
- CREBBP (CREB binding lysine acetyltransferase): CREB-binding protein; 2 copies
- SMAD4 (SMAD family member 4): Mothers against decapentaplegic homolog 4; 1 copies

Complex: CREBBP-SMAD2-SMAD4 heteropentamer
The results suggest that Ski negatively regulates TGF-beta signaling by replacing CBP in R-Smad complexes.
Synonyms: CREBBP-SMAD2-SMAD4 pentameric complex
Functions: regulation of DNA-templated transcription; transforming growth factor beta receptor signaling pathway; regulation of RNA biosynthetic process
